# Calcitriol signalling
Organism: Homo sapiens
Source: CellChatDB v2

Ligand -> receptor pairs (+ joins subunits):
Calcitriol (made or released through CYP27B1) -> VDR (non-protein signaling)

Ligand-side genes: CYP27B1 (25-hydroxyvitamin D-1 alpha hydroxylase, mitochondrial)
Receptor genes: VDR (Vitamin D3 receptor)